Candidate Homo sapiens genes, from OCR of the figure and alias matching: IFNG, H19, NEAT1, DPF3, LDHA, IL1B, PKM, IL10, IL6
Candidate Mus musculus genes, from OCR of the figure and alias matching: Ifng, H19, Neat1, Dpf3, Ldha, Il1b, Hif1a, Pkm, Il10, ti, Il6

Caption: Roles of metabolic pathway and lncRNA in immune cell differentiation. Glycolysis enhances macrophage M1 polarization and promises the function of NK cells. LncRNAs play a vital role in immune cells in differentiation and development.
Paper: The Triangle Relationship Between Long Noncoding RNA, RIG-I-like Receptor Signaling Pathway, and Glycolysis. Zhihua Ren, et al. Front Microbiol. 2021;12:807737. PMC8670088, F2
Pathway figure: Triangle Relationship Between Long Noncoding RNA, RIG-I-like Receptor Signaling Pathway, and Glycolysis
